# cyclin-dependent kinase 16
KEGG ortholog K08820
Symbol: CDK16, PCTK1
EC: 2.7.11.22

Functional classification:
KEGG Orthology (KO) > Brite Hierarchies > Protein families: metabolism > Protein kinases
Enzymes > 2. Transferases > 2.7  Transferring phosphorus-containing groups > 2.7.11  Protein-serine/threonine kinases > 2.7.11.22  cyclin-dependent kinase
Protein kinases > Serine/threonine kinases: CMGC group > CDK family

Genes in model organisms:
Homo sapiens (human): CDK16
Mus musculus (house mouse): Cdk16
Rattus norvegicus (rat): Cdk16
Danio rerio (zebrafish): cdk16

Cross-references:
GO: 0004693

References:
Shehata SN et al. Analysis of substrate specificity and cyclin Y binding of PCTAIRE-1 kinase. Cell Signal 24:2085-94 (2012) doi:10.1016/j.cellsig.2012.06.018
